DMD: innate immunity interactions
Curated in InnateDB. Organism: Homo sapiens.

- APP physically associates with DMD (physical association). protein array, PMID 21832049